L-lysine biosynthesis via DAP pathway in Aromatoleum aromaticum (strain DSM 19018 / LMG 30748 / EbN1) (Azoarcus sp. (strain EbN1))

Class: Amino-acid biosynthesis

Sub-pathway: (S)-tetrahydrodipicolinate from L-aspartate
Step 3 of 4: 4-hydroxy-tetrahydrodipicolinate synthase, gene dapA (AZOSEA04010), UniProt Q5P838, EC 4.3.3.7
  L-aspartate 4-semialdehyde + pyruvate = (2S,4S)-4-hydroxy-2,3,4,5-tetrahydrodipicolinate + H2O + H(+) [RHEA:34171]
  Location: Cytoplasm
  Evidence for the pathway: by sequence model
Step 4 of 4: 4-hydroxy-tetrahydrodipicolinate reductase, gene dapB (AZOSEA27230), UniProt Q5P1G6, EC 1.17.1.8
  (S)-2,3,4,5-tetrahydrodipicolinate + NAD(+) + H2O = (2S,4S)-4-hydroxy-2,3,4,5-tetrahydrodipicolinate + NADH + H(+) [RHEA:35323]
  (S)-2,3,4,5-tetrahydrodipicolinate + NADP(+) + H2O = (2S,4S)-4-hydroxy-2,3,4,5-tetrahydrodipicolinate + NADPH + H(+) [RHEA:35331]
  Location: Cytoplasm
  Evidence for the pathway: by sequence model

Sub-pathway: LL-2,6-diaminopimelate from (S)-tetrahydrodipicolinate (succinylase route)
Step 1 of 3: 2,3,4,5-tetrahydropyridine-2,6-dicarboxylate N-succinyltransferase, gene dapD (AZOSEA36500), UniProt Q5NYT9, EC 2.3.1.117
  (S)-2,3,4,5-tetrahydrodipicolinate + succinyl-CoA + H2O = (S)-2-succinylamino-6-oxoheptanedioate + CoA [RHEA:17325]
  Location: Cytoplasm
  Evidence for the pathway: by sequence model
Step 3 of 3: Succinyl-diaminopimelate desuccinylase, gene dapE (AZOSEA36520), UniProt Q5NYT7, EC 3.5.1.18
  N-succinyl-(2S,6S)-2,6-diaminopimelate + H2O = (2S,6S)-2,6-diaminopimelate + succinate [RHEA:22608]
  Cofactors: Zn(2+), Co(2+)
  Function: Catalyzes the hydrolysis of N-succinyl-L,L-diaminopimelic acid (SDAP), forming succinate and LL-2,6-diaminopimelate (DAP), an intermediate involved in the bacterial biosynthesis of lysine and meso-diaminopimelic acid, an essential component of bacterial cell walls.
  Evidence for the pathway: by sequence model

Sub-pathway: DL-2,6-diaminopimelate from LL-2,6-diaminopimelate
Step 1 of 1: Diaminopimelate epimerase, gene dapF (AZOSEA22370), UniProt Q5P2V2, EC 5.1.1.7
  (2S,6S)-2,6-diaminopimelate = meso-2,6-diaminopimelate [RHEA:15393]
  Location: Cytoplasm
  Function: Catalyzes the stereoinversion of LL-2,6-diaminopimelate (L,L-DAP) to meso-diaminopimelate (meso-DAP), a precursor of L-lysine and an essential component of the bacterial peptidoglycan.
  Evidence for the pathway: by sequence model
